Regulon: rpoN regulon
Species: Pseudomonas aeruginosa PAO1
Database: Abasy Atlas
Regulator gene: PA4462, RNA polymerase factor sigma-54

Activated targets (636):
- PA0158, resistance-nodulation-cell division (RND) efflux transporter: weak evidence
- PA1096, hypothetical protein: weak evidence
- PA1093, hypothetical protein: weak evidence
- pth (PA4672), peptidyl-tRNA hydrolase: weak evidence
- alc (PA1515), allantoicase: weak evidence
- plcN (PA3319), non-hemolytic phospholipase C: weak evidence
- PA3526, hypothetical protein: weak evidence
- queE (PA0975), radical activating enzyme: weak evidence
- alr (PA4930), biosynthetic alanine racemase: weak evidence
- PA4739, hypothetical protein: weak evidence
- PA4738, hypothetical protein: weak evidence
- ccoO2 (PA1556), cbb3-type cytochrome C oxidase subunit II: weak evidence
- codB (PA0438), cytosine permease: weak evidence
- codA (PA0437), cytosine deaminase: weak evidence
- thiG (PA0381), thiazole synthase: weak evidence
- ileS (PA4560), isoleucyl-tRNA synthetase: weak evidence
- PA0910, hypothetical protein: weak evidence
- ohrR (PA2849), OhrR protein: weak evidence
- rpsR (PA4934), 30S ribosomal protein S18: weak evidence
- mvfR (PA1003), transcriptional regulator MvfR: strong evidence
- PA3353, hypothetical protein: weak evidence
- atpI (PA5561), F0F1 ATP synthase subunit I: weak evidence
- mifR (PA5511), MifR protein: strong evidence
- atpB (PA5560), ATP synthase F0F1 subunit A: weak evidence
- PA5460, hypothetical protein: weak evidence
- PA3359, hypothetical protein: weak evidence
- PA5397, hypothetical protein: weak evidence
- PA3594, transcriptional regulator: weak evidence
- ureC (PA4868), urease subunit alpha: weak evidence
- PA3596, methylated-DNA--protein-cysteine methyltransferase: weak evidence
- PA3597, amino acid permease: weak evidence
- ureF (PA4892), urease accessory protein UreF: weak evidence
- ureG (PA4893), urease accessory protein UreG: weak evidence
- ureD (PA4864), urease accessory protein: weak evidence
- ureE (PA4891), urease accessory protein UreE: weak evidence
- hemE (PA5034), uroporphyrinogen decarboxylase: weak evidence
- PA1736, acetyl-CoA acetyltransferase: weak evidence
- PA1737, 3-hydroxyacyl-CoA dehydrogenase: weak evidence
- PA2992, hypothetical protein: weak evidence
- PA1732, hypothetical protein: weak evidence
- PA1733, hypothetical protein: weak evidence
- PA1730, hypothetical protein: weak evidence
- PA1731, hypothetical protein: weak evidence
- PA1679, hypothetical protein: weak evidence
- PA0168, hypothetical protein: weak evidence
- PA0165, hypothetical protein: weak evidence
- PA3798, aminotransferase: weak evidence
- PA0167, transcriptional regulator: weak evidence
- PA4013, hypothetical protein: weak evidence
- PA3187, ABC transporter ATP-binding protein: weak evidence
- nhaB (PA1820), sodium/proton antiporter: weak evidence
- PA1324, hypothetical protein: weak evidence
- PA0444, allantoate amidohydrolase: weak evidence
- PA3189, sugar ABC transporter permease: weak evidence
- PA3188, sugar ABC transporter permease: weak evidence
- PA1474, hypothetical protein: weak evidence
- PA4880, bacterioferritin: weak evidence
- trmB (PA0382), tRNA (guanine-N(7)-)-methyltransferase: weak evidence
- trmD (PA3743), tRNA (guanine-N(1)-)-methyltransferase: weak evidence
- PA2351, ABC transporter permease: weak evidence
- PA2354, transcriptional regulator: weak evidence
- folK (PA4728), 2-amino-4-hydroxy-6- hydroxymethyldihydropteridine pyrophosphokinase: weak evidence
- PA4643, hypothetical protein: weak evidence
- PA4866, hypothetical protein: weak evidence
- PA4645, hypoxanthine-guanine phosphoribosyltransferase: weak evidence
- PA4644, hypothetical protein: weak evidence
- PA4863, hypothetical protein: weak evidence
- PA4862, ABC transporter ATP-binding protein: weak evidence
- rpoC (PA4269), DNA-directed RNA polymerase subunit beta': weak evidence
- PA0508, acyl-CoA dehydrogenase: weak evidence
- PA1490, transcriptional regulator: weak evidence
- PA2604, hypothetical protein: weak evidence
- PA1259, hypothetical protein: weak evidence
- PA1258, ABC transporter permease: weak evidence
- PA1255, trans-3-hydroxy-L-proline dehydratase: weak evidence
- hasE (PA3405), metalloprotease secretion protein: weak evidence
- PA1257, amino acid ABC transporter permease: weak evidence
- PA1256, amino acid ABC transporter ATP binding protein: weak evidence
- PA1967, hypothetical protein: weak evidence
- PA3274, hypothetical protein: weak evidence
- PA3273, hypothetical protein: weak evidence
- PA3177, hypothetical protein: weak evidence
- PA1968, hypothetical protein: weak evidence
- PA4345, hypothetical protein: weak evidence
- rpsE (PA4246), 30S ribosomal protein S5: weak evidence
- rpsD (PA4239), 30S ribosomal protein S4: weak evidence
- rpsC (PA4257), 30S ribosomal protein S3: weak evidence
- PA4341, transcriptional regulator: weak evidence
- PA1194, amino acid permease: weak evidence
- PA1195, hypothetical protein: weak evidence
- nqrE (PA2995), Na(+)-translocating NADH-quinone reductase subunit E: weak evidence
- PA5246, hypothetical protein: weak evidence
- rpsL (PA4268), 30S ribosomal protein S12: weak evidence
- PA5167, C4-dicarboxylate-binding protein: weak evidence
- rpsJ (PA4264), 30S ribosomal protein S10: weak evidence
- rpsI (PA4432), 30S ribosomal protein S9: weak evidence
- pscU (PA1690), translocation protein in type III secretion: weak evidence
- PA1786, hypothetical protein: strong evidence
- PA1785, hypothetical protein: strong evidence
- pscI (PA1722), type III export protein PscI: weak evidence
- rpsS (PA4259), 30S ribosomal protein S19: weak evidence
- pscO (PA1696), translocation protein in type III secretion: weak evidence
- rpsQ (PA4254), 30S ribosomal protein S17: weak evidence
- PA2770, isomerase: weak evidence
- typA (PA5117), regulatory protein TypA: weak evidence
- pscC (PA1716), type III secretion outer membrane protein PscC: weak evidence
- pscF (PA1719), type III export protein PscF: weak evidence
- pscG (PA1720), type III export protein PscG: weak evidence
- PA0218, transcriptional regulator: weak evidence
- PA0219, aldehyde dehydrogenase: weak evidence
- rsaL (PA1431), regulatory protein RsaL: strong evidence
- pqsD (PA0999), 3-oxoacyl-ACP synthase: strong evidence
- PA0811, major facilitator superfamily transporter: weak evidence
- PA0812, hypothetical protein: weak evidence
- pqsA (PA0996), coenzyme A ligase: strong evidence
- pqsB (PA0997), PqsB protein: strong evidence
- pqsC (PA0998), PqsC protein: strong evidence
- pqsH (PA2587), FAD-dependent monooxygenase: strong evidence
- cbrB (PA4726), two-component response regulator CbrB: weak evidence
- thiI (PA5118), thiamine biosynthesis protein ThiI: weak evidence
- ddlA (PA4201), D-alanine--D-alanine ligase: weak evidence
- PA4584, hypothetical protein: weak evidence
- PA4582, hypothetical protein: weak evidence
- PA5504, D-methionine ABC transporter: weak evidence
- eutB (PA4024), ethanolamine ammonia-lyase large subunit: weak evidence
- eutC (PA4025), ethanolamine ammonia-lyase small subunit: weak evidence
- PA4463, hypothetical protein: weak evidence
- PA1782, serine/threonine-protein kinase: weak evidence
- nqrC (PA2997), Na(+)-translocating NADH-quinone reductase subunit C: weak evidence
- PA1779, assimilatory nitrate reductase: weak evidence
- PA1473, hypothetical protein: weak evidence
- cdsA (PA3651), phosphatidate cytidylyltransferase: weak evidence
- PA0322, transporter: weak evidence
- PA0321, acetylpolyamine aminohydrolase: weak evidence
- PA0324, ABC transporter permease: weak evidence
- PA0328, hypothetical protein: weak evidence
- PA0329, hypothetical protein: weak evidence
- PA0046, hypothetical protein: weak evidence
- PA0045, hypothetical protein: weak evidence
- purF (PA3108), amidophosphoribosyltransferase: weak evidence
- purD (PA4855), phosphoribosylamine--glycine ligase: weak evidence
- purH (PA4854), bifunctional phosphoribosylaminoimidazolecarboxamide formyltransferase/IMP cyclohydrolase: weak evidence
- PA5183, hypothetical protein: weak evidence
- PA5022, potassium efflux protein KefA: weak evidence
- PA5023, hypothetical protein: weak evidence
- PA3307, hypothetical protein: weak evidence
- PA3306, hypothetical protein: weak evidence
- PA1605, hypothetical protein: weak evidence
- PA1602, oxidoreductase: weak evidence
- PA1603, transcriptional regulator: weak evidence
- PA1600, cytochrome C: weak evidence
- PA2158, alcohol dehydrogenase: weak evidence
- PA2157, hypothetical protein: weak evidence
- PA2162, malto-oligosyltrehalose synthase: weak evidence
- PA2154, hypothetical protein: weak evidence
- PA2152, trehalose synthase: weak evidence
- PA1608, chemotaxis transducer: weak evidence
- PA0137, ABC transporter permease: weak evidence
- PA4046, hypothetical protein: weak evidence
- PA4045, hypothetical protein: weak evidence
- secE (PA4276), preprotein translocase subunit SecE: weak evidence
- PA0777, hypothetical protein: weak evidence
- PA1956, hypothetical protein: weak evidence
- PA1954, hypothetical protein: weak evidence
- PA1955, hypothetical protein: weak evidence
- PA1952, hypothetical protein: weak evidence
- PA1953, hypothetical protein: weak evidence
- PA0138, ABC transporter permease: weak evidence
- gcvP1 (PA2445), glycine dehydrogenase: weak evidence
- secY (PA4243), preprotein translocase subunit SecY: weak evidence
- groL (PA4385), molecular chaperone GroEL: weak evidence
- PA3983, hypothetical protein: weak evidence
- PA2511, transcriptional regulator: weak evidence
- hslV (PA5053), ATP-dependent protease peptidase subunit: weak evidence
- PA2326, hypothetical protein: weak evidence
- arcC (PA5173), carbamate kinase: weak evidence
- groS (PA4386), co-chaperonin GroES: weak evidence
- vfr (PA0652), cAMP-regulatory protein: weak evidence
- gpmI (PA5131), phosphoglyceromutase: weak evidence
- lecB (PA3361), fucose-binding lectin PA-IIL: weak evidence
- catA (PA2507), catechol 1,2-dioxygenase: weak evidence
- PA3460, acetyltransferase: weak evidence
- ffh (PA3746), signal recognition particle protein Ffh: weak evidence
- ntrB (PA5124), two-component sensor NtrB: weak evidence
- ntrC (PA5125), two-component response regulator NtrC: weak evidence
- PA3771, transcriptional regulator: weak evidence
- pcnB (PA4727), poly(A) polymerase: weak evidence
- gmhA (PA4425), phosphoheptose isomerase: weak evidence
- tsf (PA3655), elongation factor Ts: weak evidence
- PA0602, ABC transporter: weak evidence
- ctpH (PA2561), chemotaxis transducer: weak evidence
- rtcA (PA4585), RNA 3'-terminal-phosphate cyclase: weak evidence
- ureB (PA4867), urease subunit beta: weak evidence
- PA2159, hypothetical protein: weak evidence
- PA4424, hypothetical protein: weak evidence
- PA1601, aldehyde dehydrogenase: weak evidence
- ureA (PA4865), urease subunit gamma: weak evidence
- PA2021, hypothetical protein: weak evidence
- PA2156, hypothetical protein: weak evidence
- PA2187, hypothetical protein: weak evidence
- PA2971, hypothetical protein: weak evidence
- PA2181, glutamate--cysteine ligase: weak evidence
- ccoN2 (PA1557), cbb3-type cytochrome C oxidase subunit I: weak evidence
- hcpA (PA5267), secreted protein Hcp: strong evidence
- PA1144, major facilitator superfamily transporter: weak evidence
- PA2747, hypothetical protein: weak evidence
- fleS (PA1098), two-component sensor: weak evidence
- fleR (PA1099), two-component response regulator: weak evidence
- PA3400, hypothetical protein: weak evidence
- grpE (PA4762), heat shock protein GrpE: weak evidence
- PA1439, hypothetical protein: weak evidence
- PA0921, hypothetical protein: weak evidence
- pcrV (PA1706), type III secretion protein PcrV: weak evidence
- PA1531, hypothetical protein: weak evidence
- dapB (PA4759), dihydrodipicolinate reductase: weak evidence
- cobQ (PA1277), cobyric acid synthase: weak evidence
- rplX (PA4252), 50S ribosomal protein L24: weak evidence
- PA0136, ABC transporter ATP-binding protein: weak evidence
- PA3954, hypothetical protein: weak evidence
- rplW (PA4261), 50S ribosomal protein L23: weak evidence
- PA2895, hypothetical protein: weak evidence
- rplR (PA4247), 50S ribosomal protein L18: weak evidence
- rplS (PA3742), 50S ribosomal protein L19: weak evidence
- rplP (PA4256), 50S ribosomal protein L16: weak evidence
- rplQ (PA4237), 50S ribosomal protein L17: weak evidence
- rplN (PA4253), 50S ribosomal protein L14: weak evidence
- PA3340, hypothetical protein: weak evidence
- rplL (PA4271), 50S ribosomal protein L7/L12: weak evidence
- rplM (PA4433), 50S ribosomal protein L13: weak evidence
- rplJ (PA4272), 50S ribosomal protein L10: weak evidence
- cobA (PA1778), uroporphyrin-III C-methyltransferase: weak evidence
- PA3346, two-component response regulator: weak evidence
- PA3349, chemotaxis protein: weak evidence
- rplD (PA4262), 50S ribosomal protein L4: weak evidence
- rplE (PA4251), 50S ribosomal protein L5: weak evidence
- rplB (PA4260), 50S ribosomal protein L2: weak evidence
- rplC (PA4263), 50S ribosomal protein L3: weak evidence
- rplA (PA4273), 50S ribosomal protein L1: weak evidence
- ligD (PA2138), ATP-dependent DNA ligase: weak evidence
- nrdA (PA1156), ribonucleotide-diphosphate reductase subunit alpha: weak evidence
- PA2115, transcriptional regulator: weak evidence
- amgR (PA5200), osmolarity response regulator: weak evidence
- metZ (PA3107), O-succinylhomoserine sulfhydrylase: weak evidence
- rbfA (PA4743), ribosome-binding factor A: weak evidence
- PA1646, chemotaxis transducer: weak evidence
- PA3783, hypothetical protein: weak evidence
- PA3782, transcriptional regulator: weak evidence
- zapE (PA4438), hypothetical protein: weak evidence
- PA4826, hypothetical protein: weak evidence
- guaB (PA3770), inosine 5'-monophosphate dehydrogenase: weak evidence
- PA5075, ABC transporter permease: weak evidence
- PA5074, ABC transporter ATP-binding protein: weak evidence
- PA5076, ABC transporter: weak evidence
- PA5072, chemotaxis transducer: weak evidence
- PA2414, L-sorbosone dehydrogenase: weak evidence
- PA2415, hypothetical protein: weak evidence
- PA2166, hypothetical protein: weak evidence
- PA2167, hypothetical protein: weak evidence
- PA2164, glycosyl hydrolase: weak evidence
- ispH (PA4557), 4-hydroxy-3-methylbut-2-enyl diphosphate reductase: weak evidence
- PA2163, 4-alpha-glucanotransferase: weak evidence
- PA2160, glycosyl hydrolase: weak evidence
- PA2161, hypothetical protein: weak evidence
- carB (PA4756), carbamoyl phosphate synthase large subunit: weak evidence
- ispE (PA4669), 4-diphosphocytidyl-2-C-methyl-D-erythritol kinase: weak evidence
- PA2168, hypothetical protein: weak evidence
- PA2200, hypothetical protein: weak evidence
- PA4173, hypothetical protein: weak evidence
- PA4172, nuclease: weak evidence
- PA4171, protease: weak evidence
- PA1829, hypothetical protein: weak evidence
- PA4858, hypothetical protein: weak evidence
- PA4913, ABC transporter: weak evidence
- sstT (PA2042), serine/threonine transporter SstT: weak evidence
- PA1821, enoyl-CoA hydratase: weak evidence
- PA1545, hypothetical protein: weak evidence
- PA0456, cold-shock protein: weak evidence
- PA4070, FeaR family transcriptional regulator: weak evidence
- dinB (PA0923), DNA polymerase IV: weak evidence
- guaA (PA3769), GMP synthase: weak evidence
- PA1260, amino acid ABC transporter substrate-binding protein: weak evidence
- PA3081, hypothetical protein: weak evidence
- PA1913, hypothetical protein: weak evidence
- PA4015, hypothetical protein: weak evidence
- PA3249, transcriptional regulator: weak evidence
- PA0166, transporter: weak evidence
- PA1182, transcriptional regulator: weak evidence
- kinB (PA5484), two-component sensor: weak evidence
- treA (PA2416), trehalase: weak evidence
- PA2704, transcriptional regulator: weak evidence
- PA2708, hypothetical protein: weak evidence
- cobB2 (PA1197), NAD-dependent deacetylase: weak evidence
- PA2199, dehydrogenase: weak evidence
- PA2662, hypothetical protein: weak evidence
- PA3017, hypothetical protein: weak evidence
- flhA (PA1452), flagellar biosynthesis protein FlhA: weak evidence
- PA1701, hypothetical protein: weak evidence
- PA4558, FkbP-type peptidyl-prolyl cis-trans isomerase: weak evidence
- dnaJ (PA4760), molecular chaperone DnaJ: weak evidence
- pctB (PA4310), chemotactic transducer PctB: weak evidence
- pra (PA4590), protein activator: weak evidence
- PA0354, hypothetical protein: weak evidence
- anr (PA1544), transcriptional regulator Anr: weak evidence
- flgA (PA3350), flagellar basal body P-ring biosynthesis protein FlgA: weak evidence
- PA1440, hypothetical protein: weak evidence
- PA1441, hypothetical protein: weak evidence
- lip (PA2862), lactonizing lipase: weak evidence
- PA2793, hypothetical protein: weak evidence
- estX (PA1771), EstX protein: weak evidence
- hslU (PA5054), ATP-dependent protease ATP-binding subunit HslU: weak evidence
- gcvH1 (PA2446), glycine cleavage system protein H: weak evidence
- flgD (PA1079), flagellar basal body rod modification protein: weak evidence
- infB (PA4744), translation initiation factor IF-2: weak evidence
- PA5138, hypothetical protein: weak evidence
- lptF (PA3692), lipotoxon F LptF: weak evidence
- PA4520, chemotaxis transducer: weak evidence
- PA4523, hypothetical protein: weak evidence
- PA5139, hypothetical protein: weak evidence
- PA2126, hypothetical protein: weak evidence
- nalC (PA3721), NalC protein: weak evidence
- queC (PA0976), hypothetical protein: weak evidence
- PA0146, hypothetical protein: weak evidence
- PA0147, oxidoreductase: weak evidence
- PA0144, hypothetical protein: weak evidence
- PA1342, ABC transporter: weak evidence
- popB (PA1708), translocator protein PopB: weak evidence
- allA (PA1514), ureidoglycolate hydrolase: weak evidence
- dctA2 (PA1183), C4-dicarboxylate transporter DctA: weak evidence
- PA2560, hypothetical protein: weak evidence
- PA2449, transcriptional regulator: strong evidence
- PA5245, glutamine amidotransferase: weak evidence
- PA4625, hypothetical protein: weak evidence
- PA4624, hypothetical protein: weak evidence
- plsX (PA2969), glycerol-3-phosphate acyltransferase PlsX: weak evidence
- pqsE (PA1000), quinolone signal response protein: strong evidence
- PA3641, amino acid permease: weak evidence
- PA4502, ABC transporter: weak evidence
- aer (PA1561), aerotaxis receptor Aer: weak evidence
- PA5059, transcriptional regulator: weak evidence
- spuH (PA0304), polyamine transporter PotI: weak evidence
- adcA (PA4843), two-component response regulator: weak evidence
- spuF (PA0302), polyamine transporter PotG: weak evidence
- spuG (PA0303), polyamine transporter PotH: weak evidence
- PA3888, ABC transporter permease: weak evidence
- trmL (PA5127), rRNA methylase: weak evidence
- gbt (PA3082), glycine betaine transmethylase: weak evidence
- PA1864, transcriptional regulator: weak evidence
- PA4368, hypothetical protein: weak evidence
- PA2198, hypothetical protein: weak evidence
- flhF (PA1453), flagellar biosynthesis regulator FlhF: weak evidence
- PA3436, hypothetical protein: weak evidence
- PA2197, hypothetical protein: weak evidence
- PA4496, ABC transporter: weak evidence
- PA4497, ABC transporter: weak evidence
- PA1404, hypothetical protein: weak evidence
- PA2754, hypothetical protein: weak evidence
- dnaB (PA4931), replicative DNA helicase: weak evidence
- PA0939, hypothetical protein: weak evidence
- lasR (PA1430), transcriptional regulator LasR: strong evidence
- PA5440, peptidase: weak evidence
- PA3748, hypothetical protein: weak evidence
- lasI (PA1432), autoinducer synthesis protein LasI: strong evidence
- PA3370, hypothetical protein: weak evidence
- PA3371, hypothetical protein: weak evidence
- PA4030, hypothetical protein: weak evidence
- icmP (PA4370), Insulin-cleaving metalloproteinase outer membrane protein: weak evidence
- hutU (PA5100), urocanate hydratase: weak evidence
- amgS (PA5199), protein AmgS: weak evidence
- exaC (PA1984), NAD+ dependent aldehyde dehydrogenase ExaC: weak evidence
- hutH (PA5098), histidine ammonia-lyase: weak evidence
- nhaP2 (PA5021), sodium/hydrogen antiporter: weak evidence
- rimM (PA3744), 16S rRNA-processing protein RimM: weak evidence
- cyoE2 (PA1321), protoheme IX farnesyltransferase: weak evidence
- tgt (PA3823), queuine tRNA-ribosyltransferase: weak evidence
- retS (PA4856), RetS protein: weak evidence
- PA5286, hypothetical protein: weak evidence
- PA5530, MFS dicarboxylate transporter: weak evidence
- PA2175, hypothetical protein: weak evidence
- glyA2 (PA2444), serine hydroxymethyltransferase: weak evidence
- PA2171, hypothetical protein: weak evidence
- PA2170, hypothetical protein: weak evidence
- PA2173, hypothetical protein: weak evidence
- PA2172, hypothetical protein: weak evidence
- lspA (PA4559), lipoprotein signal peptidase: weak evidence
- PA0505, hypothetical protein: weak evidence
- PA2178, hypothetical protein: weak evidence
- rhlB (PA3478), rhamnosyltransferase subunit B: weak evidence
- rhlA (PA3479), rhamnosyltransferase subunit A: weak evidence
- hmp (PA2664), nitric oxide dioxygenase: weak evidence
- rpmI (PA2742), 50S ribosomal protein L35: weak evidence
- rhlR (PA3477), transcriptional regulator RhlR: weak evidence
- PA4068, epimerase: weak evidence
- PA0115, hypothetical protein: weak evidence
- rpmC (PA4255), 50S ribosomal protein L29: weak evidence
- PA0116, hypothetical protein: weak evidence
- PA0443, transporter: weak evidence
- rpmD (PA4245), 50S ribosomal protein L30: weak evidence
- rpmF (PA2970), 50S ribosomal protein L32: weak evidence
- nusG (PA4275), transcription antitermination protein NusG: weak evidence
- PA3889, ABC transporter: weak evidence
- PA3255, hypothetical protein: weak evidence
- PA3254, ABC transporter ATP-binding protein: weak evidence
- PA3253, ABC transporter permease: weak evidence
- PA3252, ABC transporter permease: weak evidence
- PA3251, hypothetical protein: weak evidence
- PA3250, hypothetical protein: weak evidence
- dgcB (PA5399), dimethylglycine catabolism protein DgcB: weak evidence
- glgA (PA2165), glycogen synthase: weak evidence
- glgB (PA2153), glycogen branching protein: weak evidence
- dgcA (PA5398), dimethylglycine catabolism protein DgcA: weak evidence
- PA5153, amino acid ABC transporter substrate-binding protein: weak evidence
- PA4023, transporter: weak evidence
- glgP (PA2144), glycogen phosphorylase: weak evidence
- fabD (PA2968), malonyl CoA-ACP transacylase: weak evidence
- fabG (PA2967), 3-ketoacyl-ACP reductase: weak evidence
- PA4022, aldehyde dehydrogenase: weak evidence
- PA1887, hypothetical protein: weak evidence
- PA5505, TonB-dependent receptor: weak evidence
- PA4202, hypothetical protein: weak evidence
- glnK (PA5288), nitrogen regulatory protein P-II 2: strong evidence
- PA0431, hypothetical protein: weak evidence
- PA0974, hypothetical protein: weak evidence
- glnA (PA5119), glutamine synthetase: weak evidence
- PA2653, transporter: weak evidence
- PA2654, chemotaxis transducer: weak evidence
- PA1566, hypothetical protein: weak evidence
- PA4926, hypothetical protein: weak evidence
- PA3023, lipid kinase: weak evidence
- nosY (PA3395), NosY protein: strong evidence
- PA4298, hypothetical protein: weak evidence
- pal (PA0973), peptidoglycan associated lipoprotein OprL: weak evidence
- PA4929, hypothetical protein: weak evidence
- PA5481, hypothetical protein: weak evidence
- PA5482, hypothetical protein: weak evidence
- PA2993, hypothetical protein: weak evidence
- PA1089, hypothetical protein: weak evidence
- phaD (PA5057), poly(3-hydroxyalkanoic acid) depolymerase: weak evidence
- ppyR (PA2663), psl and pyoverdine operon regulator, PpyR: weak evidence
- PA4685, hypothetical protein: weak evidence
- PA4684, hypothetical protein: weak evidence
- PA4686, hypothetical protein: weak evidence
- PA4681, hypothetical protein: weak evidence
- PA4680, hypothetical protein: weak evidence
- PA4683, hypothetical protein: weak evidence
- PA4682, hypothetical protein: weak evidence
- PA2005, transcriptional regulator: strong evidence
- PA2004, hypothetical protein: weak evidence
- opdP (PA4501), glycine-glutamate dipeptide porin OpdP: weak evidence
- gltD (PA5035), glutamate synthase subunit beta: weak evidence
- flgC (PA1078), flagellar basal body rod protein FlgC: weak evidence
- flgB (PA1077), flagellar basal-body rod protein FlgB: weak evidence
- clsB (PA2155), cardiolipin synthase 2: weak evidence
- flgG (PA1082), flagellar basal body rod protein FlgG: weak evidence
- flgF (PA1081), flagellar basal body rod protein FlgF: weak evidence
- flgE (PA1080), flagellar hook protein FlgE: weak evidence
- PA1591, hypothetical protein: weak evidence
- flgK (PA1086), flagellar hook-associated protein FlgK: weak evidence
- flgJ (PA1085), flagellar rod assembly protein/muramidase FlgJ: weak evidence
- flgI (PA1084), flagellar basal body P-ring biosynthesis protein FlgA: weak evidence
- flgH (PA1083), flagellar basal body L-ring protein: weak evidence
- lptB (PA4461), ABC transporter ATP-binding protein: weak evidence
- flgL (PA1087), flagellar hook-associated protein FlgL: weak evidence
- mexH (PA4206), resistance-nodulation-cell division (RND) efflux membrane fusion protein: weak evidence
- rpsF (PA4935), 30S ribosomal protein S6: weak evidence
- nirD (PA0515), assimilatory nitrite reductase small subunit: strong evidence
- PA1828, short-chain dehydrogenase: weak evidence
- PA5001, hypothetical protein: weak evidence
- nirB (PA1781), assimilatory nitrite reductase large subunit: strong evidence
- PA1196, transcriptional regulator: strong evidence
- metN1 (PA2350), ABC transporter ATP-binding protein: weak evidence
- metN2 (PA5503), ABC transporter ATP-binding protein: weak evidence
- rpsA (PA3162), 30S ribosomal protein S1: weak evidence
- PA1014, glycosyl transferase family protein: weak evidence
- PA3440, hypothetical protein: weak evidence
- pscR (PA1693), type III secretion system protein: weak evidence
- nqrD (PA2996), Na(+)-translocating NADH-quinone reductase subunit D: weak evidence
- PA2135, transporter: weak evidence
- PA2134, hypothetical protein: weak evidence
- PA2137, hypothetical protein: weak evidence
- PA2136, hypothetical protein: weak evidence
- PA4021, transcriptional regulator: weak evidence
- nosR (PA3391), regulatory protein NosR: strong evidence
- nqrF (PA2994), Na(+)-translocating NADH-quinone reductase subunit F: weak evidence
- pslN (PA2244), hypothetical protein: weak evidence
- PA0157, resistance-nodulation-cell division (RND) efflux membrane fusion protein: weak evidence
- PA0156, resistance-nodulation-cell division (RND) efflux membrane fusion protein: weak evidence
- armR (PA3719), MexR antirepressor ArmR: weak evidence
- nosZ (PA3392), nitrous-oxide reductase: strong evidence
- oprE (PA0291), anaerobically-induced outer membrane porin OprE: weak evidence
- oprD (PA0958), porin: weak evidence
- ychF (PA4673), GTP-dependent nucleic acid-binding protein EngD: weak evidence
- nosD (PA3393), NosD protein: strong evidence
- apt (PA1543), adenine phosphoribosyltransferase: weak evidence
- nosF (PA3394), NosF protein: strong evidence
- mexF (PA2494), resistance-nodulation-cell division (RND) multidrug efflux transporter MexF: weak evidence
- nqrB (PA2998), Na(+)-translocating NADH-quinone reductase subunit B: weak evidence
- nosL (PA3396), NosL protein: strong evidence
- nqrA (PA2999), Na(+)-translocating NADH-quinone reductase subunit A: weak evidence
- pscK (PA1724), type III export protein PscK: weak evidence
- PA4894, hypothetical protein: weak evidence
- dppB (PA4503), ABC transporter permease: weak evidence
- dppC (PA4504), ABC transporter permease: weak evidence
- PA2575, hypothetical protein: weak evidence
- pscH (PA1721), type III export protein PscH: weak evidence
- dppF (PA4506), peptide ABC transporter ATP-binding protein: weak evidence
- PA2348, hypothetical protein: weak evidence
- PA2349, hypothetical protein: weak evidence
- gbcB (PA5411), protein GbcB: weak evidence
- PA2346, hypothetical protein: weak evidence
- nadA (PA1004), quinolinate synthetase: weak evidence
- PA2345, hypothetical protein: weak evidence
- PA4657, hypothetical protein: weak evidence
- dppD (PA4505), ABC transporter ATP-binding protein: weak evidence
- rpsP (PA3745), 30S ribosomal protein S16: weak evidence
- flp (PA4306), type IVb pilin Flp: weak evidence
- PA0476, permease: weak evidence
- PA0578, hypothetical protein: weak evidence
- pelE (PA3060), protein PelE: weak evidence
- pelD (PA3061), protein PelD: weak evidence
- pelG (PA3058), protein PelG: weak evidence
- pelF (PA3059), protein PelF: weak evidence
- pelA (PA3064), PelA protein: weak evidence
- pelC (PA3062), protein PelC: weak evidence
- pelB (PA3063), protein PelB: weak evidence
- PA3891, ABC transporter ATP-binding protein: weak evidence
- PA3890, ABC transporter permease: weak evidence
- PA1243, sensor/response regulator hybrid protein: weak evidence
- PA1870, hypothetical protein: weak evidence
- PA3106, oxidoreductase: weak evidence
- icp (PA0778), inhibitor of cysteine peptidase: weak evidence
- PA2956, hypothetical protein: weak evidence
- PA2955, hypothetical protein: weak evidence
- PA2954, hypothetical protein: weak evidence
- PA2045, membrane protein insertion efficiency factor: weak evidence
- PA2046, pseudo: weak evidence
- algB (PA5483), two-component response regulator AlgB: strong evidence
- amtB (PA5287), ammonium transporter: strong evidence
- ribF (PA4561), bifunctional riboflavin kinase/FMN adenylyltransferase: weak evidence
- PA2769, hypothetical protein: weak evidence
- PA2347, hypothetical protein: weak evidence
- pheS (PA2740), phenylalanyl-tRNA synthetase subunit alpha: weak evidence
- pheT (PA2739), phenylalanyl-tRNA synthetase subunit beta: weak evidence
- PA0942, transcriptional regulator: weak evidence
- PA0940, hypothetical protein: weak evidence
- PA0941, hypothetical protein: weak evidence
- PA0947, DNA replication initiation factor: weak evidence
- pcrD (PA1703), type III secretory apparatus protein PcrD: weak evidence
- catB (PA2509), muconate cycloisomerase I: weak evidence
- catC (PA2508), muconolactone delta-isomerase: weak evidence
- rcpA (PA4304), protein RcpA: weak evidence
- rtcB (PA4583), hypothetical protein: weak evidence
- PA4860, ABC transporter permease: weak evidence
- pvdH (PA2413), diaminobutyrate--2-oxoglutarate aminotransferase: weak evidence
- PA3402, hypothetical protein: weak evidence
- PA3403, hypothetical protein: weak evidence
- PA3369, hypothetical protein: weak evidence
- PA3401, hypothetical protein: weak evidence
- PA4574, hypothetical protein: weak evidence
- PA3360, secretion protein: weak evidence
- PA0810, haloacid dehalogenase: weak evidence
- tadZ (PA4303), protein TadZ: weak evidence
- PA3567, oxidoreductase: weak evidence
- PA1111, hypothetical protein: weak evidence
- lon (PA0779), Lon protease: weak evidence
- PA1114, hypothetical protein: weak evidence
- PA1115, hypothetical protein: weak evidence
- rplV (PA4258), 50S ribosomal protein L22: weak evidence
- gbdR (PA5380), protein GbdR: weak evidence
- tadG (PA4297), protein TadG: weak evidence
- tadA (PA4302), hypothetical protein: weak evidence
- tadC (PA4300), protein TadC: weak evidence
- tadB (PA4301), protein TadB: weak evidence
- rplU (PA4568), 50S ribosomal protein L21: weak evidence
- PA0575, hypothetical protein: weak evidence
- fliQ (PA1447), flagellar biosynthesis protein FliQ: weak evidence
- fliP (PA1446), flagellar biosynthesis protein FliP: weak evidence
- fliS (PA1095), flagellar protein FliS: weak evidence
- fliR (PA1448), flagellar biosynthesis protein FliR: weak evidence
- fliM (PA1443), flagellar motor switch protein FliM: weak evidence
- fliL (PA1442), flagellar basal body protein FliL: weak evidence
- fliO (PA1445), flagellar protein FliO: weak evidence
- fliN (PA1444), flagellar motor switch protein: weak evidence
- fliI (PA1104), flagellum-specific ATP synthase: weak evidence
- fliH (PA1103), flagellar assembly protein H: weak evidence
- fliJ (PA1105), flagellar biosynthesis chaperone: weak evidence
- fliE (PA1100), flagellar hook-basal body protein FliE: weak evidence
- fliD (PA1094), flagellar capping protein FliD: weak evidence
- fliG (PA1102), flagellar motor switch protein G: weak evidence
- fliF (PA1101), flagellar MS-ring protein: weak evidence
- PA5291, choline transporter: weak evidence
- PA5293, transcriptional regulator: weak evidence
- fgtA (PA1091), flagellar glycosyl transferase, FgtA: weak evidence
- PA3318, hypothetical protein: weak evidence
- rplO (PA4244), 50S ribosomal protein L15: weak evidence
- PA5055, hypothetical protein: weak evidence
- PA1029, pseudo: weak evidence
- PA2140, metallothionein: weak evidence
- PA2141, hypothetical protein: weak evidence
- PA2142, short-chain dehydrogenase: weak evidence
- PA2143, hypothetical protein: weak evidence
- PA2149, hypothetical protein: weak evidence
- truB (PA4742), tRNA pseudouridine synthase B: weak evidence
- PA2265, gluconate dehydrogenase: weak evidence
- PA2264, hypothetical protein: weak evidence
- PA2266, cytochrome C: weak evidence
- PA3691, hypothetical protein: weak evidence
- rplI (PA4932), 50S ribosomal protein L9: weak evidence
- PA1513, hypothetical protein: weak evidence
- PA0439, dihydropyrimidine dehydrogenase: weak evidence
- psrA (PA3006), transcriptional regulator PsrA: weak evidence
- PA3952, hypothetical protein: weak evidence
- cyoA (PA1317), cytochrome o ubiquinol oxidase subunit II: weak evidence
- cyoC (PA1319), cytochrome o ubiquinol oxidase subunit III: weak evidence
- cyoB (PA1318), cytochrome o ubiquinol oxidase subunit I: weak evidence
- cyoD (PA1320), cytochrome o ubiquinol oxidase subunit IV: weak evidence
- pdxY (PA5516), pyridoxamine kinase: weak evidence
- PA3386, hypothetical protein: weak evidence
- phaC1 (PA5056), poly(3-hydroxyalkanoic acid) synthase 1: weak evidence
- PA1932, hydroxylase molybdopterin-containing subunit: weak evidence
- phaC2 (PA5058), poly(3-hydroxyalkanoic acid) synthase 2: weak evidence
- PA1170, hypothetical protein: weak evidence
- sdaA (PA2443), L-serine dehydratase: weak evidence
- nasA (PA1783), nitrate transporter: strong evidence
- PA0222, hypothetical protein: weak evidence
- PA0221, aminotransferase: weak evidence
- PA0220, amino acid APC family transporter: weak evidence
- PA1516, hypothetical protein: weak evidence
- PA1517, hypothetical protein: weak evidence
- PA4927, hypothetical protein: weak evidence
- PA4933, hypothetical protein: weak evidence
- glpD (PA3584), glycerol-3-phosphate dehydrogenase: weak evidence
- PA3039, transporter: weak evidence
- PA4069, hypothetical protein: weak evidence
- msuE (PA2357), NADH-dependent FMN reductase MsuE: weak evidence
- msuD (PA2356), methanesulfonate sulfonatase MsuD: weak evidence
- msuC (PA2355), FMNH2-dependent monooxygenase: weak evidence

Targets with no stated sign (2):
- rpoN (PA4462), RNA polymerase factor sigma-54: weak evidence
- PA2896, RNA polymerase sigma factor: weak evidence
